FAM53A (Homo sapiens): relations recorded in Comparative Toxicogenomics Database

FAM53A is affected by Aflatoxin B2 alpha [PMID 30157460]; Arsenic [PMID 21291286, 25304211]; N(alpha)-methyl-L-tryptophan [PMID 31054353]; acrolein [PMID 32845096]; aflatoxin B1 [PMID 30157460]; aristolochic acid A [PMID 33212167]; benzo[a]pyrene [PMID 27901495]; iron dichloride [PMID 35984750]; methyl methanesulfonate [PMID 23649840]; ozone [PMID 32845096, 35835166]; paracetamol [PMID 29067470, 33387578]; sunitinib [PMID 31533062]; trichostatin A [PMID 24935251]; triclosan [PMID 30510588]; valproic acid [PMID 24935251, 29154799].